PLAAT4 (Homo sapiens): relations recorded in HumanCyc
The pairs below are inferred automatically from reactions and complexes. Any citations are for those, not for the pair itself.

PLAAT4 catalyses a step that follows the step catalysed by CEPT1 [PMID 10191259, 10893425, 12216837, 12221122, 17132865, 22605381 and 2 more]; CHPT1 [PMID 22825852]; LPCAT1 [PMID 16243729, 16704971, 16864775, 17182612, 18195019, 18458083 and 4 more]; LPCAT2 [PMID 16243729, 16704971, 16864775, 17182612, 18195019, 18458083 and 4 more]; LPCAT3 [PMID 16243729, 16704971, 16864775, 17182612, 18195019, 18287005 and 7 more]; LPCAT4 [PMID 16243729, 16704971, 16864775, 17182612, 18195019, 18287005 and 7 more]; PEDS1 [PMID 4150797, 24747663].